glucose
Type: chemical
Organism: Homo sapiens
Identifier: CHEBI:17234

Curated causal relations that act on it:
TAS1R1-TAS1R3 type 1 taste receptor complex (complex: TAS1R3, TAS1R1) up-regulates the activity of glucose (chemical) by binding.
  Evidence (PMID 40339580; Homo sapiens): The receptor, composed of two GPCR subunits, one unique (TAS1R2) and one shared with the umami receptor (TAS1R3), has the essential role of detecting and driving appetitive and consummatory responses to the most basic sources of metabolic energy (e.g., glucose, sucrose, lactose, and other sugars). Future studies determining the structure of the sweet receptor in the presence of sucrose, glucose, lactose, and other natural sugars will help uncover the nature of the interactions between the TAS1R2 VFT and sugars, further highlighting the evolutionary refinement and functional versatility of the binding pocket in accommodating such a wide range of millimolar-affinity ligands.

TAS1R2-TAS1R3 type 1 taste receptor complex (complex: TAS1R3, TAS1R2) up-regulates the activity of glucose (chemical) by binding.
  Evidence (PMID 40339580; Homo sapiens): The receptor, composed of two GPCR subunits, one unique (TAS1R2) and one shared with the umami receptor (TAS1R3), has the essential role of detecting and driving appetitive and consummatory responses to the most basic sources of metabolic energy (e.g., glucose, sucrose, lactose, and other sugars). Future studies determining the structure of the sweet receptor in the presence of sucrose, glucose, lactose, and other natural sugars will help uncover the nature of the interactions between the TAS1R2 VFT and sugars, further highlighting the evolutionary refinement and functional versatility of the binding pocket in accommodating such a wide range of millimolar-affinity ligands.

SLC2A1 (Solute carrier family 2, facilitated glucose transporter member 1) up-regulates the quantity of glucose (chemical) by relocalization.
  Evidence (PMID 23506862; Homo sapiens): GLUT1 plays a critical role in cerebral glucose uptake as the major GLUT isoform expressed in brain endothelial cells.

SLC2A2 (Solute carrier family 2, facilitated glucose transporter member 2) up-regulates the quantity of glucose (chemical) by relocalization.
  Evidence (PMID 25421524; Homo sapiens): The glucose transporter isoform GLUT2 is expressed in liver, intestine, kidney and pancreatic islet beta cells, as well as in the central nervous system, in neurons, astrocytes and tanycytes. Physiological studies of genetically modified mice have revealed a role for GLUT2 in several regulatory mechanisms. In pancreatic beta cells, GLUT2 is required for glucose-stimulated insulin secretion.

SLC2A3 (Solute carrier family 2, facilitated glucose transporter member 3) up-regulates the quantity of glucose (chemical) by relocalization.
  Evidence (PMID 23506862; Homo sapiens): GLUThe SLC2A3 gene encoding GLUT3 was first cloned from a human fetal skeletal muscle cell line (Kayano et al., 1988). It shares ~64% sequence identity with SLC2A1. GLUT3 has a higher apparent affinity (lower Km) and a higher maximum turnover number for glucose than the other Class 1 GLUT proteins, and its principal physiological substrate is clearly D-glucose T1 plays a critical role in cerebral glucose uptake as the major GLUT isoform expressed in brain endothelial cells.

SLC2A4 (Solute carrier family 2, facilitated glucose transporter member 4) up-regulates the quantity of glucose (chemical) by relocalization.
  Evidence (PMID 17403369; Homo sapiens): Skeletal muscle both stores glucose as glycogen and oxidizes it to produce energy following the transport step. The principal glucose transporter protein that mediates this uptake is GLUT4, which plays a key role in regulating whole body glucose homeostasis